Candidate Homo sapiens genes, from OCR of the figure and alias matching: PTEN, TP53, MTR, APC

Caption: A novel working model was proposed in our study. (1) M6A-RMRs differently expressed in acute inflammations, metabolic diseases, autoimmune diseases, organ failures, viral infections, and tumors. (2) Cellular mechanisms such as macrophage polarization, endothelial cell activation, CD4+Foxp3+regulatory T cell activation, and resting status, and pathophysiological changes of other cells regulate the transcriptomic changes of m6A-RMRs. (3) In folate cycle, transsulfuration pathway, glutathione synthesis, polyamine metabolism, and methionine salvage pathway, homocysteine-methionine cycle serves as a sensor-receptor system to sense the intracellular metabolic homeostasis and stresses of four amino acids such as methionine, homocysteine, serine, and arginine as well as vitamin B12 and folate. The metabolic homeostasis and stress signals relay the metabolic reprogramming signals into cellular methylation processes via various methyltransferases to methylate DNAs, proteins, histones, RNAs, and other molecules. (4) Cell surface receptors such as cytokine receptors, viral receptors, danger-associated molecular pattern (DAMPs) receptors/pathogen-associated molecular pattern (PAMPs) receptors, immune checkpoint receptors, and cosignaling receptors regulate the transcriptomic changes of m6A-RMRs. Nuclear transcription factors (TFs) including proinflammatory TFs NF-κB, Jak-STATs, tumor suppressors TP53, PTEN, and APC regulate the transcriptomic changes of m6A-RMRs. The figure was created with http://BioRender.com.
Paper: 29 m6A-RNA Methylation (Epitranscriptomic) Regulators Are Regulated in 41 Diseases including Atherosclerosis and Tumors Potentially via ROS Regulation – 102 Transcriptomic Dataset Analyses. Ming Liu, et al. J Immunol Res. 2022;2022:1433323. PMC8863469, F16
Pathway figure: 29 m6A-RNA Methylation (Epitranscriptomic) Regulators Are Regulated in 41 Diseases including Atherosclerosis and Tumors Potentially via ROS Regulation – 102 Transcriptomic Dataset Analyses
